EC 1.4.3.2: L-amino-acid oxidase (BRENDA) (part 1 of 9)
Synonyms: AAD, ACTX-6, ACTX-8, Akbu-LAAO, APIT, aromatic L-amino acid oxidase, Balt-LAAO-I, Bpir-LAOO-1, DAA, Dolabellanin, escapin, IL4I1, Il4i1 protein, ink toxin 1, Interleukin Four Induced Gene 1 protein, L-AAO, L-AAO/MOG, L-AAO1, L-amino acid oxidase, L-amino acid: O2 oxidoreductase, L-amino acid:O2 oxidoreductase, L-amino acid:O2 oxidoreductase (deaminating), L-aminooxidase, L-Aox, L-phenylalanine oxidase, LAAO, LAAO-I, LAAO-II, LAAO1, LAAOI, LAAOII, LAO, M-LAO, ophio-amino-acid oxidase, Pm1, RoLAAO, sarA, Sebastes schlegeli antibacterial protein, Sebastes schlegelii antibacterial protein, SSAP, TJ-LAO, toxophallin, TSV-LAO
BRENDA pathways: arginine metabolism; glycine metabolism; lysine metabolism; methionine metabolism
KEGG pathways: Alanine, aspartate and glutamate metabolism; Biosynthesis of secondary metabolites; Cysteine and methionine metabolism; Glycine, serine and threonine metabolism; Isoquinoline alkaloid biosynthesis; Lysine degradation; Phenylalanine metabolism; Phenylalanine, tyrosine and tryptophan biosynthesis; Tropane, piperidine and pyridine alkaloid biosynthesis; Tryptophan metabolism; Tyrosine metabolism; Valine, leucine and isoleucine degradation
MetaCyc pathways: L-arginine degradation VIII (arginine oxidase pathway); L-lysine degradation II (L-pipecolate pathway); L-lysine degradation VII; butanol and isobutanol biosynthesis (engineered)

Bright, H.J.; Porter, D.J.T. Flavoprotein oxidases (1975), The Enzymes, 3rd Ed. (Boyer, P. D. , ed. ), 12, 421-505.
Organisms: Agkistrodon piscivorus piscivorus, Crotalus adamanteus
Reaction and mechanism: an L-amino acid + H2O + O2 = a 2-oxo carboxylate + NH3 + H2O2 (mechanism) [Crotalus adamanteus, Agkistrodon piscivorus piscivorus]
Substrates and products: L-amino acid + H2O + O2 -> 2-oxo acid + NH3 + H2O2 [Crotalus adamanteus, Agkistrodon piscivorus piscivorus]
Cofactors: FAD (2 mol of FAD per mol of enzyme) [Crotalus adamanteus, Agkistrodon piscivorus piscivorus]

Meister, A.; Wellner, D. Flavoprotein amino acid oxidases (1963), The Enzymes, 2nd Ed (Boyer, P. D. , Lardy, H. , Myrbäck, K. , eds. ), 7, 609-648.
Organisms: Agkistrodon piscivorus piscivorus, Crotalus adamanteus, Rattus norvegicus
Protein: cottonmouth moccasin [Agkistrodon piscivorus piscivorus]
Reaction and mechanism: an L-amino acid + H2O + O2 = a 2-oxo carboxylate + NH3 + H2O2 (mechanism) [Rattus norvegicus, Crotalus adamanteus, Agkistrodon piscivorus piscivorus]
Substrates and products: L-amino acid + H2O + O2 -> 2-oxo acid + NH3 + H2O2 [Crotalus adamanteus, Agkistrodon piscivorus piscivorus]; L-amino acid + H2O + O2 -> 2-oxo acid + NH3 + H2O2 (other electron acceptors: methylene blue) [Rattus norvegicus]; L-lactic acid + H2O + O2 -> pyruvate + NH3 + H2O2 [Rattus norvegicus]; not: alpha-hydroxyisobutyrate [Rattus norvegicus]; proline and N-methyl derivatives of leucine, methionine, homocysteine and S-benzylhomocysteine also oxidized [Rattus norvegicus, Crotalus adamanteus, Agkistrodon piscivorus piscivorus]; not: D-amino acids, N,N-dimethylleucine, alpha-aminoisobutyric acid [Rattus norvegicus, Crotalus adamanteus, Agkistrodon piscivorus piscivorus]
Cofactors: FAD [Rattus norvegicus]; FAD (2 mol of FAD per mol of enzyme) [Crotalus adamanteus, Agkistrodon piscivorus piscivorus]
Inhibitors (-): benzoic acid [Agkistrodon piscivorus piscivorus, Crotalus adamanteus, Rattus norvegicus]; CuSO4 [Rattus norvegicus]; iodoacetic acid [Agkistrodon piscivorus piscivorus, Crotalus adamanteus, Rattus norvegicus]; NH4+ (inhibition of amino acid oxidase activity, no inhibition of L-hydroxy acid oxidase activity) [Agkistrodon piscivorus piscivorus, Crotalus adamanteus, Rattus norvegicus]
Source tissue: kidney [Rattus norvegicus]; liver [Rattus norvegicus]; venom [Crotalus adamanteus, Agkistrodon piscivorus piscivorus]
Molecular weight: 138000 Da (calculation from diffusion constant, sedimentation coefficient and FAD content) [Rattus norvegicus]; 150000 Da (approach to equilibrium method) [Agkistrodon piscivorus piscivorus]
pH optimum: 7.2-7.5 [Rattus norvegicus, Crotalus adamanteus, Agkistrodon piscivorus piscivorus]
Thermal stability: 70 °C (rapid loss of activity) [Agkistrodon piscivorus piscivorus]

Cioaca, C.; Ivanof, A. Bacterial amino acid oxidases. I. L-amino acid oxidase and its distribution in bacteria (1974), Arch. Roum. Pathol. Exp. Microbiol., 33, 211-222.
Organisms: no activity in Acinetobacter anitratum, no activity in Alcaligenes faecalis, no activity in Bacillus subtilis, no activity in Diplococcus pneumoniae, no activity in Enterobacter aerogenes, no activity in Klebsiella pneumoniae, no activity in Micrococcus tetragenus, no activity in Moraxella catarrhalis, no activity in Mycobacterium phlei, no activity in Pseudomonas aeruginosa, no activity in Serratia marcescens, no activity in Shigella flexneri, no activity in Staphylococcus aureus, no activity in Staphylococcus epidermidis, no activity in Streptococcus viridans, Proteus sp., Providencia sp.
Protein: 30 different strains [Proteus sp.]; 10 different strains [Providencia sp.]
Substrates and products: L-alpha-aminobutyric acid + H2O + O2 -> alpha-ketobutyrate + NH3 + H2O2 (low reaction rate) [Providencia sp., Proteus sp.]; L-amino acid + H2O + O2 -> 2-oxo acid + NH3 + H2O2 [Providencia sp., Proteus sp.]; L-arginine + H2O + O2 -> 2-oxo-5-guanidinovaleric acid + NH3 + H2O2 (low reaction rate) [Providencia sp., Proteus sp.]; L-histidine + H2O + O2 -> 3-(1H-imidazol-4-yl)-2-oxopropionic acid + NH3 + H2O2 (low reaction rate) [Providencia sp., Proteus sp.]; L-isoleucine + H2O + O2 -> alpha-keto-beta-methyl-pentanoic acid + NH3 + H2O2 (low reaction rate) [Providencia sp., Proteus sp.]; L-leucine + H2O + O2 -> 4-methyl-2-oxopentanoic acid + NH3 + H2O2 (high reaction rate) [Providencia sp., Proteus sp.]; L-methionine + H2O + O2 -> 4-methylsulfanyl-2-oxobutanoate + NH3 + H2O2 (high reaction rate) [Providencia sp., Proteus sp.]; L-norleucine + H2O + O2 -> alpha-ketocaproate + NH3 + H2O2 [Providencia sp.]; L-norleucine + H2O + O2 -> alpha-ketocaproate + NH3 + H2O2 (high reaction rate) [Proteus sp.]; L-norvaline + H2O + O2 -> 2-oxo-valeric acid + NH3 + NADH + NH3 + H2O2 (high reaction rate) [Providencia sp., Proteus sp.]; L-phenylalanine + H2O + O2 -> phenylpyruvate + NH3 + H2O2 (high reaction rate) [Providencia sp., Proteus sp.]; L-tryptophan + H2O + O2 -> indole-3-pyruvate + NH3 + H2O2 (high reaction rate) [Providencia sp., Proteus sp.]; L-tyrosine + H2O + O2 -> p-hydroxyphenylpyruvate + NH3 + H2O2 [Providencia sp., Proteus sp.]; O-carbamoyl-L-serine + H2O + O2 -> 3-O-carbamoyl-2-keto-propionic acid + NH3 + H2O2 [Providencia sp., Proteus sp.]; S-carbamoyl-L-cysteine + H2O + O2 -> 3-thiocarbamoyl-2-keto-propionic acid + NH3 + H2O2 [Providencia sp., Proteus sp.]
Inhibitors (-): Atebrine [Proteus sp., Providencia sp.]; HgCl [Proteus sp., Providencia sp.]; KCN [Proteus sp., Providencia sp.]; quinine sulfate [Proteus sp., Providencia sp.]; Sodium azide (slight) [Proteus sp., Providencia sp.]
Localisation: cytoplasmic membrane (constituent part of) [Providencia sp., Proteus sp.]
pH optimum: 7-7.6 [Providencia sp., Proteus sp.]
Storage: 0°C, several weeks [Providencia sp., Proteus sp.]

Nakano, M.; Danowski, T.S. L-Amino acid oxidase (rat kidney) (1971), Methods Enzymol., 17B, 601-605.
Organisms: Rattus norvegicus
Substrates and products: L-amino acid + H2O + O2 -> 2-oxo acid + NH3 + H2O2; L-lactic acid + H2O + O2 -> pyruvate + NH3 + H2O2; L-leucine + H2O + O2 -> 4-methyl-2-oxopentanoic acid + NH3 + H2O2; not: alpha-hydroxyisobutyrate; not: L-threonine; thyroxine + H2O + O2 -> 3-[4-(4-hydroxy-3,5-diiodophenoxy)-3,5-diiodophenylpyruvate] + NH3 + H2O2; triiodothyronine + H2O + O2 -> 3-[4-(4-hydroxy-3-iodophenoxy)-3,5-diiodophenyl]-2-oxopropionic acid + NH3 + H2O2
Cofactors: FMN (6 mol of FMN per mol of enzyme)
kcat: 6.3 s-1 for L-leucine; 26 s-1 for L-lactic acid
Localisation: peroxisome
Source tissue: kidney
Molecular weight: 310000-314000 Da (high speed equilibrium method, gel filtration)
pH optimum: 8 (L-lactic acid); 8.7 (L-leucine)
Storage: 0-3°C, dialyzed enzyme, 2 weeks, 10% loss of activity

Weller, D. L-Amino acid oxidase (snake venom) (1971), Methods Enzymol., 17B, 597-600.
Organisms: Crotalus adamanteus
Substrates and products: glycine + H2O + O2 -> glyoxylate + NH3 + H2O2 (low activity); L-amino acid + H2O + O2 -> 2-oxo acid + NH3 + H2O2; L-aspartic acid + H2O + O2 -> oxaloacetate + NH3 + H2O2 (low activity); L-glutamic acid + H2O + O2 -> 2-oxoglutarate + NH3 + H2O2 (low activity); L-leucine + H2O + O2 -> 4-methyl-2-oxopentanoic acid + NH3 + H2O2 (high reaction rate); L-lysine + H2O + O2 -> 6-amino-2-oxohexanoic acid + NH3 + H2O2 (low activity); L-methionine + H2O + O2 -> 4-methylsulfanyl-2-oxobutanoate + NH3 + H2O2 (high reaction rate); L-phenylalanine + H2O + O2 -> phenylpyruvate + NH3 + H2O2 (high reaction rate); L-serine + H2O + O2 -> 2-oxo-3-hydroxypropionic acid + NH3 + H2O2 (low activity); L-threonine + H2O + O2 -> 2-oxo-3-hydroxybutanoic acid + NH3 + H2O2 (low activity); L-tryptophan + H2O + O2 -> indole-3-pyruvate + NH3 + H2O2 (high reaction rate); L-tyrosine + H2O + O2 -> p-hydroxyphenylpyruvate + NH3 + H2O2
Cofactors: FAD (2 mol of FAD per mol of enzyme)
Metals and ions: Cl- (favors reaction)
Inhibitors (-): good substrates, not poor substrates are inhibitors; substrate inhibition
Source tissue: venom
Post-translational modification: glycoprotein (2-5% carbohydrate, including sialic acid)
Molecular weight: 130000 Da
pH optimum: 7.5 (L-leucine)
pH stability: slow reversible and temperature-dependent transition to an inactive form under alkaline conditions
Storage: 0-5°C, crystalline suspension in water, pH 7.2, stable for several months

Weller, D.; Lichtenberg, L.A. Assay of amino acid oxidase (1971), Methods Enzymol., 17B, 593-596.
Organisms: snake
Substrates and products: L-amino acid + H2O + O2 -> 2-oxo acid + NH3 + H2O2; overview on assays
Specific activity: enzyme assays

Tan, N.H.; Saifuddin, M.N. Isolation and characterization of an unusual form of L-amino acid oxidase from King cobra (Ophiophagus hannah) venom (1989), Biochem. Int., 19, 937-944.
Organisms: Ophiophagus hannah
Protein: king cobra
Substrates and products: L-amino acid + H2O + O2 -> 2-oxo acid + NH3 + H2O2
Cofactors: FAD (2 mol of FAD per mol of enzyme)
Inhibitors (-): substrate inhibition
KM: 0.14 mM for L-leucine
kcat: 86.6 s-1 for L-leucine
Source tissue: venom
Post-translational modification: glycoprotein (3.8% carbohydrate)
Subunits: dimer (2 * 68000, SDS-PAGE)
Molecular weight: 68000 Da (2 * 68000, SDS-PAGE); 140000 Da (gel filtration)
pH optimum: 8.5
pH stability: 9 (25°C, 1 h stable); 9 (25°C, 5 min, 47% loss of activity, complete loss of activity after 30 min)
Thermal stability: 4 °C (3 months, no loss of activity); 25 °C (1 month, no loss of activity); 37 °C (5 days, no loss of activity, 14 days, 20% loss of activity)
Stability: freezing, quick freezing with dry ice/acetone mixture and storage at -15°C for 60 h, enzyme is stable
Storage: 4°C, pH 7.4, 20 mM Tris-HCl, 3 months

Ueda, M.; Chang, C.C.; Ohno, M. Purification and characterization of L-amino acid oxidase from the venom of Trimeresurus mucrosquamatus (Taiwan habu snake) (1988), Toxicon, 26, 695-706.
Organisms: Protobothrops mucrosquamatus
Protein: Taiwan habu snake
Substrates and products: L-amino acid + H2O + O2 -> 2-oxo acid + NH3 + H2O2; L-arginine + H2O + O2 -> 2-oxo-5-guanidinovaleric acid + NH3 + H2O2 (low reaction rate); L-asparagine + H2O + O2 -> alpha-ketosuccinamic acid + NH3 + H2O2 (very low activity); L-aspartic acid + H2O + O2 -> oxaloacetate + NH3 + H2O2 (low activity); L-cystine + H2O + O2 -> ? + NH3 + H2O2 (very low activity); L-glutamic acid + H2O + O2 -> 2-oxoglutarate + NH3 + H2O2 (low activity); L-glutamine + H2O + O2 -> 2-oxoglutaramate + NH3 + H2O2 (very low activity); L-histidine + H2O + O2 -> 3-(1H-imidazol-4-yl)-2-oxopropionic acid + NH3 + H2O2 (low reaction rate); L-isoleucine + H2O + O2 -> alpha-keto-beta-methyl-pentanoic acid + NH3 + H2O2 (low reaction rate); L-leucine + H2O + O2 -> 4-methyl-2-oxopentanoic acid + NH3 + H2O2 (high reaction rate); L-methionine + H2O + O2 -> 4-methylsulfanyl-2-oxobutanoate + NH3 + H2O2 (high reaction rate); L-phenylalanine + H2O + O2 -> phenylpyruvate + NH3 + H2O2 (high reaction rate); L-tryptophan + H2O + O2 -> indole-3-pyruvate + NH3 + H2O2 (low reaction rate); L-tyrosine + H2O + O2 -> p-hydroxyphenylpyruvate + NH3 + H2O2; L-valine + H2O + O2 -> 2-oxoisovalerate + NH3 + H2O2 (very low activity); not: proline; not: L-threonine
Cofactors: FMN (2 mol of FMN per mol of enzyme)
Metals and ions: Mn2+ (MnCl2 inhibits)
Inhibitors (-): benzoic acid; Cd2+ (CdCl2); HgCl; iodoacetamide; KCN; MnCl2; p-Aminobenzoic acid; p-chloromercuribenzoate; ZnCl2
KM: 1.17 mM for L-leucine
Source tissue: venom
Subunits: dimer (2 * 70000, SDS-PAGE)
Molecular weight: 70000 Da (2 * 70000, SDS-PAGE); 140000 Da (gel filtration)
pH optimum: 7 (L-Ile, L-Leu, L-Cys, L-Met, L-Phe, L-Tyr); 8 (L-His); 9 (L-Trp)
pH stability: 5 (4°C, 24 h, complete inactivation); 7-8 (4°C, 24 h, stable); 10 (4°C, 24 h, complete inactivation)
Thermal stability: 50 °C (10 min, pH 6.8, stable up to); 65 °C (10 min, 54% loss of activity); 75 °C (10 min, 97% loss of activity)
Stability: freezing, irreversible inactivation; irreversible inactivation by lyophilization
Storage: 4°C, 40% v/v glycerol, 3 months

Wellner, D.; Meister, A. Crystalline L-amino acid oxidase of Crotalus adamanteus (1960), J. Biol. Chem., 235, 2013-2018.
Organisms: Crotalus adamanteus
Substrates and products: L-amino acid + H2O + O2 -> 2-oxo acid + NH3 + H2O2
Cofactors: FAD (2 mol of FAD per mol of enzyme)
Source tissue: venom
Molecular weight: 128000-153000 Da (approach to equilibrium method); 130000 Da
pH optimum: 7.5
Thermal stability: reduced form of the enzyme is much more stable to heat than oxidized form, substrates: e.g. L-Leu, L-Phe, L-Met protect from heat denaturation, no protection by D-leucine and L-lysine; 73 °C (no loss of activity after 5 min, heat-stable in presence of 0.01 mM L-leucine)

Chen, S.S.; Walgate, J.H.; Duerre, J.A. Oxidative deamination of sulfur amino acids by bacterial and snake venom L-amino acid oxidase (1971), Arch. Biochem. Biophys., 146, 51-63.
Organisms: Crotalus terrificus terrificus, Providencia rettgeri
Substrates and products: djenkolic acid + H2O + O2 <=> ? [Providencia rettgeri, Crotalus terrificus terrificus]; L-amino acid + H2O + O2 -> 2-oxo acid + NH3 + H2O2 [Providencia rettgeri, Crotalus terrificus terrificus]; L-cysteine + H2O + O2 -> 2-oxo-3-mercaptopropanoic acid + NH3 + H2O2 [Providencia rettgeri, Crotalus terrificus terrificus]; L-cystine + H2O + O2 <=> 2-oxo-3-mercaptopropanoic acid + NH3 + H2O2 [Crotalus terrificus terrificus]; L-homocysteine + H2O + O2 -> 4-thio-2-ketobutyric acid + NH3 + H2O2 [Providencia rettgeri, Crotalus terrificus terrificus]; L-homocystine + H2O + O2 <=> ? [Providencia rettgeri, Crotalus terrificus terrificus]; L-methionine + H2O + O2 <=> 4-(methylsulfanyl)-2-oxobutanoate + NH3 + H2O2 [Providencia rettgeri, Crotalus terrificus terrificus]; methionine sulfoxide + H2O + O2 <=> ? [Providencia rettgeri]; investigation of oxidative deamination of sulfur amino acids [Providencia rettgeri, Crotalus terrificus terrificus]; S-adenosyl-L-homocysteine + H2O + O2 -> 4-thioadenosyl-2-oxobutyrate + NH3 + H2O2 [Crotalus terrificus terrificus]; S-adenosyl-L-homocysteine sulfoxide + H2O + O2 <=> ? [Providencia rettgeri]; S-adenosylmethionine + H2O + O2 <=> ? [Providencia rettgeri]; S-ribosyl-L-homocysteine + H2O + O2 <=> 4-thioribosyl-2-oxobutyrate + NH3 + H2O2 [Providencia rettgeri, Crotalus terrificus terrificus]
KM: 0.35 mM for L-methionine [Crotalus terrificus terrificus]; 0.72 mM for L-homocystine [Crotalus terrificus terrificus]; 1.3 mM for L-homocysteine [Providencia rettgeri, Crotalus terrificus terrificus]; 1.9 mM for S-adenosyl-L-homocysteine [Crotalus terrificus terrificus]; 2.2 mM for S-ribosyl-L-homocysteine [Crotalus terrificus terrificus]; 3.1 mM for djenkolic acid [Crotalus terrificus terrificus]; 4.5 mM for L-cysteine [Crotalus terrificus terrificus]; 5 mM for L-cystine [Crotalus terrificus terrificus]; 5.3 mM for L-cysteine [Providencia rettgeri]; 9.6 mM for L-methionine [Providencia rettgeri]; 12.5 mM for L-homocystine [Providencia rettgeri]; 13 mM for S-ribosyl-L-homocysteine [Providencia rettgeri]; 14 mM for S-adenosylmethionine [Providencia rettgeri]; 45 mM for methionine sulfoxide [Providencia rettgeri]; 83 mM for djenkolic acid [Providencia rettgeri]; 100 mM for S-adenosyl-L-homocysteine sulfoxide [Providencia rettgeri]
Source tissue: venom [Providencia rettgeri, Crotalus terrificus terrificus]
pH optimum: 7.2-7.5 (2 optima, one between pH 7.2 and 7.5 and the other above pH 8.5, L-cysteine, S-adenosyl-L-homocysteine) [Crotalus terrificus terrificus]; 7.4-7.8 (S-ribosyl-L-homocysteine, S-adenosyl-L-homocysteine, S-adenosyl-L-methionine, L-methionine) [Providencia rettgeri]; 8-8.4 (homocysteine, cysteine) [Crotalus terrificus terrificus]; 8.5 (2 optima, one between pH 7.2 and 7.5 and the other above pH 8.5, L-cysteine, S-adenosylhomocysteine, with S-adenosyl-homocysteine and djenkolic acid increase of activity beyond pH 8.5) [Crotalus terrificus terrificus]; 8.5-8.8 (djenkolic acid) [Providencia rettgeri]

Curti, B.; Massey, V.; Zmudka, M. Inactivation of snake venom L-amino acid oxidase by freezing (1968), J. Biol. Chem., 243, 2306-2314.
Organisms: Crotalus adamanteus
Substrates and products: L-amino acid + H2O + O2 -> 2-oxo acid + NH3 + H2O2
Stability: freezing, inactivation between -5°C and -60°C, maximal inactivation at -20°C, rate of inactivation is dependent on pH of storage, in most cases complete reactivation by heating at pH 5, inactivation not prevented by monovalent cations; freezing, quick freezing with dry ice/acetone mixture and storage at -15°C for 60 h, enzyme loses 33% of activity, complete reactivation by heating at pH 5, inactivation not prevented by monovalent cations

Paik, W.K.; Kim, S. Studies on the stability of L-amino-acid oxidase of snake venom (1967), Biochim. Biophys. Acta, 139, 49-55.
Organisms: Crotalus adamanteus
Substrates and products: L-amino acid + H2O + O2 -> 2-oxo acid + NH3 + H2O2
pH stability: protection by acetate (high concentration) and some aliphatic and aromatic monocarboxylic acids at pH 9.0; 9 (unstable at)
Stability: acetate at high concentrations increases pH-stability at pH 9; aliphatic and aromatic monocarboxylic acids protect at pH 9.0

Massey, V.; Curti, B. On the reaction mechanism of Crotalus adamanteus L-amino acid oxidase (1967), J. Biol. Chem., 242, 1259-1264.
Organisms: Crotalus adamanteus
Reaction and mechanism: an L-amino acid + H2O + O2 = a 2-oxo carboxylate + NH3 + H2O2 (mechanism)
Substrates and products: L-amino acid + H2O + O2 -> 2-oxo acid + NH3 + H2O2
kcat: mol amino acid/min x mol of enzyme bound FAD: 11000 L-arginine, 280 L-phenylalanine, 40 L-valine, 600 L-leucine

Kimura, T.; Esaki, N.; Tanaka, H.; Soda, K. Action of S-carbamoyl and S-thiocarbamoyl derivatives of L-cysteine on L-amino acid oxidase (1984), Agric. Biol. Chem., 48, 3157-3159.
Organisms: Crotalus adamanteus
Substrates and products: L-amino acid + H2O + O2 -> 2-oxo acid + NH3 + H2O2; S-carbamoyl-and S-thiocarbamoyl derivatives of L-cysteine

Szwajcer, E.; Brodelius, P.; Mosbach, K. Production of alpha-keto acids: 2. Immobilized whole cells of Providencia sp. PCM 1298 containing L-amino acid oxidase (1982), Enzyme Microb. Technol., 4, 409-413.
Organisms: Providencia sp., Providencia sp. PCM 1298
Protein: PCM 1298 [Providencia sp., Providencia sp. PCM 1298]
Substrates and products: L-amino acid + H2O + O2 -> 2-oxo acid + NH3 + H2O2 [Providencia sp., Providencia sp. PCM 1298]
Stability: stability of enzyme in immobilized whole cells [Providencia sp.]

Du, X.Y.; Clemetson, K.J. Snake venom L-amino acid oxidases (2002), Toxicon, 40, 659-665.
Organisms: Agkistrodon contortrix laticinctus, Bothrops moojeni, Calloselasma rhodostoma, Crotalus adamanteus, Crotalus atrox, Eristicophis macmahoni, Gloydius blomhoffii, Naja kaouthia, Ophiophagus hannah, Protobothrops flavoviridis, Protobothrops mucrosquamatus, Pseudechis australis, snake
Natural substrates and products: L-amino acid + H2O + O2 -> 2-oxo acid + NH3 + H2O2 (biological functions of snake venom enzymes) [snake]; induces apoptosis [Protobothrops flavoviridis, Protobothrops mucrosquamatus, Eristicophis macmahoni]; induction of apoptosis [Gloydius blomhoffii, Agkistrodon contortrix laticinctus]
Substrates and products: L-amino acid + H2O + O2 -> 2-oxo acid + NH3 + H2O2 [snake]; enzymatic properties of snake venom enzymes, mechanisms of enzyme-induced platelet aggregation and apoptosis [snake]; induces platelet aggregation [Ophiophagus hannah, Eristicophis macmahoni]; inhibits aggregation of platelets [Gloydius blomhoffii]; inhibits platelet aggregation [Naja kaouthia]
Specific activity: enzyme assays [snake]
Post-translational modification: glycoprotein [Crotalus adamanteus, Ophiophagus hannah]
Subunits: dimer (2 * 56000) [Pseudechis australis]; dimer (2 * 69000) [Bothrops moojeni, Crotalus atrox]; dimer (2 * 70000) [Protobothrops mucrosquamatus]; dimer (2 * 60000) [Agkistrodon contortrix laticinctus]; dimer (2 * 57400) [Naja kaouthia]; dimer (2 * 58700) [Crotalus adamanteus]; dimer (2 * 65000) [Ophiophagus hannah]; dimer (2 * 66000) [Calloselasma rhodostoma, Eristicophis macmahoni]; overview on structural properties [snake]
Molecular weight: 56000 Da (2 * 56000) [Pseudechis australis]; 57400 Da (2 * 57400) [Naja kaouthia]; 58700 Da (2 * 58700) [Crotalus adamanteus]; 60000 Da (2 * 60000) [Agkistrodon contortrix laticinctus]; 65000 Da (2 * 65000) [Ophiophagus hannah]; 66000 Da (2 * 66000) [Calloselasma rhodostoma, Eristicophis macmahoni]; 69000 Da (2 * 69000) [Bothrops moojeni, Crotalus atrox]; 70000 Da (2 * 70000) [Protobothrops mucrosquamatus]; 112000 Da [Naja kaouthia]; 120000 Da [Agkistrodon contortrix laticinctus]; 132000 Da [Calloselasma rhodostoma, Eristicophis macmahoni]; 135000 Da [Ophiophagus hannah]; 140000 Da [Bothrops moojeni, Crotalus atrox, Protobothrops mucrosquamatus]; 142000 Da [Pseudechis australis]
pI: 4.2 [Calloselasma rhodostoma, Eristicophis macmahoni, Agkistrodon contortrix laticinctus]; 4.9 [Bothrops moojeni, Ophiophagus hannah, Gloydius blomhoffii]; 6.9 [Naja kaouthia]

Couer, C.J.; Edmondson, D.F.; Singer.T.P. Reversible inactivation of L-amino acid oxidase. Properties of the three conformational forms (1977), J. Biol. Chem., 252, 8035-8039.
Organisms: Crotalus adamanteus
Substrates and products: L-amino acid + H2O + O2 -> 2-oxo acid + NH3 + H2O2
Source tissue: venom
pH stability: 7 (reversible inactivation: at pH near neutrality change into inactive configuration, regaining of active configuration on lowering the pH, monovalent anions, substrate and substrate analogs prevent inactivation)
Stability: freezing, inactivation between -5°C and -60°C, maximal inactivation at -20°C, rate of inactivation is dependent on pH of storage, in most cases complete reactivation by heating at pH 5, inactivation not prevented by monovalent cations; freezing, quick freezing with dry ice/acetone mixture and storage at -15°C for 60 h, enzyme loses 33% of activity, complete reactivation by heating at pH 5, inactivation not prevented by monovalent cations

Marcotte, P.; Walsh, C. Vinylglycine and proparglyglycine: complementary suicide substrates for L-amino acid oxidase and D-amino acid oxidase (1976), Biochemistry, 15, 3070-3076.
Organisms: Crotalus adamanteus
Substrates and products: L-amino acid + H2O + O2 -> 2-oxo acid + NH3 + H2O2; L-propargylglycine + H2O + O2 -> 2-oxopent-4-ynoic acid + NH3 + H2O2
Inhibitors (-): Vinylglycine

Coudert, M.; Vandecasteele, J.P. Charcterization and physiological function of a soluble L-amino acid oxidase in Corynebacterium (1975), Arch. Microbiol., 102, 151-153.
Organisms: Corynebacterium sp., Corynebacterium sp. A20, no activity in Bacillus subtilis subsp. subtilis, no activity in Bacillus subtilis subsp. subtilis NCIB 3610, no activity in Escherichia coli, no activity in Pseudomonas putida, no activity in Pseudomonas putida T1
Protein: A20 [Corynebacterium sp., Corynebacterium sp. A20]
Natural substrates and products: L-amino acid + H2O + O2 -> 2-oxo acid + NH3 + H2O2 (utilization of amino acids as nitrogen source) [Corynebacterium sp., Corynebacterium sp. A20]
Substrates and products: L-alanine + H2O + O2 -> 2-oxopropanoic acid + NH3 + H2O2 [Corynebacterium sp.]; L-alpha-aminobutyric acid + H2O + O2 -> alpha-ketobutyrate + NH3 + H2O2 [Corynebacterium sp.]; L-amino acid + H2O + O2 -> 2-oxo acid + NH3 + H2O2 [Corynebacterium sp., Corynebacterium sp. A20]; L-arginine + H2O + O2 -> 2-oxo-5-guanidinovaleric acid + NH3 + H2O2 [Corynebacterium sp.]; L-cysteine + H2O + O2 -> 2-oxo-3-mercaptopropanoic acid + NH3 + H2O2 [Corynebacterium sp.]; L-histidine + H2O + O2 -> 3-(1H-imidazol-4-yl)-2-oxopropionic acid + NH3 + H2O2 [Corynebacterium sp.]; L-isoleucine + H2O + O2 -> alpha-keto-beta-methyl-pentanoic acid + NH3 + H2O2 [Corynebacterium sp.]; L-leucine + H2O + O2 -> 4-methyl-2-oxopentanoic acid + NH3 + H2O2 [Corynebacterium sp.]; L-lysine + H2O + O2 -> 6-amino-2-oxohexanoic acid + NH3 + H2O2 [Corynebacterium sp.]; L-methionine + H2O + O2 -> 4-methylsulfanyl-2-oxobutanoate + NH3 + H2O2 [Corynebacterium sp.]; L-ornithine + H2O + O2 -> 2-oxo-5-aminopentanoate + NH3 + H2O2 [Corynebacterium sp.]; L-phenylalanine + H2O + O2 -> phenylpyruvate + NH3 + H2O2 [Corynebacterium sp., Corynebacterium sp. A20]; L-serine + H2O + O2 -> 2-oxo-3-hydroxypropionic acid + NH3 + H2O2 [Corynebacterium sp.]; L-tryptophan + H2O + O2 -> indole-3-pyruvate + NH3 + H2O2 [Corynebacterium sp.]; L-tyrosine + H2O + O2 -> p-hydroxyphenylpyruvate + NH3 + H2O2 [Corynebacterium sp.]; not: proline [Corynebacterium sp., Corynebacterium sp. A20]; not: L-threonine [Corynebacterium sp., Corynebacterium sp. A20]
Inhibitors (-): substrate inhibition [Corynebacterium sp.]
KM: 0.011 mM for L-phenylalanine [Corynebacterium sp.]; 0.04 mM for L-lysine [Corynebacterium sp.]; 0.05 mM for cysteine [Corynebacterium sp.]
Localisation: soluble [Corynebacterium sp.]
Molecular weight: 130000-140000 Da (gel filtration) [Corynebacterium sp.]
Stability: 2-mercaptoethanol stabilizes [Corynebacterium sp.]; KCl stabilizes [Corynebacterium sp.]
Storage: 4°C, 66 mM KCl, 10 mM 2-mercaptoethanol, 1 month, 5-10% loss of activity [Corynebacterium sp.]

Duerre, J.A.; Chakrabarty, S. L-amino acid oxidases of Proteus rettgeri (1975), J. Bacteriol., 121, 656-663.
Organisms: Providencia rettgeri
Substrates and products: L-amino acid + H2O + O2 -> 2-oxo acid + NH3 + H2O2; L-arginine + H2O + O2 <=> 5-guanidino-2-oxopentanoate + NH3 + H2O2; L-citrulline + H2O + O2 <=> ?; L-histidine + H2O + O2 <=> 2-oxo-3-[4-imidazolyl]-propanoate + NH3 + H2O2; L-isoleucine + H2O + O2 <=> 3-methyl-2-oxopentanoate + NH3 + H2O2; L-leucine + H2O + O2 <=> 4-methyl-2-oxopentanoate + NH3 + H2O2; L-lysine + H2O + O2 <=> 6-amino-2-oxohexanoate + NH3 + H2O2; L-methionine + H2O + O2 <=> 4-methylthio-2-oxobutanoate + NH3 + H2O2; L-ornithine + H2O + O2 <=> 5-amino-2-oxopentanoate + NH3 + H2O2; L-phenylalanine + H2O + O2 <=> phenylpyruvate + NH3 + H2O2; L-tryptophan + H2O + O2 <=> indolepyruvate + NH3 + H2O2; L-tyrosine + H2O + O2 <=> 3-(4-hydroxyphenyl)pyruvate + NH3 + H2O2; 2 L-amino acid oxidases with different specificity: 1. oxidative deamination of aromatic carboxylic, sulfur containing imino and beta-hydroxy-L-amino acids, no activity to basic L-amino acids or L-citrulline, 2. oxidative deamination of L-arginine, L-histidine, L-ornithine, L-citrulline and L-lysine, with no affinity for any of the other L-amino acids tested; S-adenosyl-L-homocysteine + H2O + O2 -> 4-thioadenosyl-2-oxobutyrate + NH3 + H2O2
KM: 0.27 mM for L-arginine (fraction II); 1 mM for L-tyrosine (fraction I); 1.8 mM for L-histidine (fraction II); 2.6 mM for L-leucine (fraction I); 3.1 mM for L-phenylalanine (fraction I); 4.2 mM for L-tryptophan (fraction I); 9.6 mM for L-methionine; 14 mM for S-adenosylhomocysteine; 14.2 mM for L-ornithine (fraction II); 21.3 mM for L-citrulline (fraction II); 23.2 mM for L-lysine (fraction II); 71 mM for L-isoleucine (fraction I)

Pelmont, J.; Arlaud, G.; Rossat, A.M. L-Amino acid oxidases of Proteus mirabilis: general properties (1972), Biochimie, 54, 1359-1374.
Organisms: Proteus mirabilis
Substrates and products: L-amino acid + H2O + O2 -> 2-oxo acid + NH3 + H2O2; 2 distinct L-amino acid oxidases with different specificity, 1. aliphatic or aromatic L-amino acids with non-polar side chains, 2. L-amino acids with positively charged side chains
Localisation: cell envelope

Aurich, H.; Luppa, D.; Schucker, G. Purification and properties of l-amino acid oxidase from neurospora (1972), Acta Biol. Med. Ger., 28, 209-220.
Organisms: Neurospora crassa
Substrates and products: L-amino acid + H2O + O2 -> 2-oxo acid + NH3 + H2O2
Cofactors: FAD (4 mol of FAD per mol of enzyme)
Specific activity: 1.45 µmol/min/mg
Localisation: soluble
Source tissue: culture filtrate; mycelium
Molecular weight: 300000 Da (disc gel electrophoresis, linear acrylamide concentration)
pH optimum: 9.5 (L-phenylalanine)
pH range: 3.5-12 (half maximal activity at pH 3.5 and 12)
Temperature optimum: 49 °C (L-phenylalanine)
Storage: 4°C, purified enzyme stable for weeks

Luppa, D.; Aurich, H. Kinetic studies on the reaction mechanism of L-amino acid oxidase from Neurospora crassa (1971), Acta Biol. Med. Ger., 27, 839-850.
Organisms: Neurospora crassa
Reaction and mechanism: an L-amino acid + H2O + O2 = a 2-oxo carboxylate + NH3 + H2O2 (ping-pong mechanism with binary complexes, derived from kinetic data)
Substrates and products: L-amino acid + H2O + O2 -> 2-oxo acid + NH3 + H2O2; L-phenylalanine + H2O + O2 <=> phenylpyruvate + NH3 + H2O2
KM: 0.16 mM for L-phenylalanine; 1.2 mM for O2
Source tissue: mycelium

Mizon, J.; Biserte, G.; Boulanger, P. Properties of turkey (Meleagris gallopavo L.)liver L-amino acid oxidase (1970), Biochim. Biophys. Acta, 212, 33-42.
Organisms: Meleagris gallopavo
Protein: turkey
Substrates and products: L-amino acid + H2O + O2 -> 2-oxo acid + NH3 + H2O2; L-arginine + H2O + O2 -> 2-oxo-5-guanidinovaleric acid + NH3 + H2O2; L-histidine + H2O + O2 -> 3-(1H-imidazol-4-yl)-2-oxopropionic acid + NH3 + H2O2; L-leucine + H2O + O2 -> 4-methyl-2-oxopentanoic acid + NH3 + H2O2; L-lysine + H2O + O2 -> 6-amino-2-oxohexanoic acid + NH3 + H2O2; L-methionine + H2O + O2 <=> 4-methylthio-2-oxobutanoate + NH3 + H2O2; L-ornithine + H2O + O2 -> 2-oxo-5-aminopentanoate + NH3 + H2O2; L-phenylalanine + H2O + O2 -> phenylpyruvate + NH3 + H2O2; L-tryptophan + H2O + O2 -> indole-3-pyruvate + NH3 + H2O2; L-tyrosine + H2O + O2 -> p-hydroxyphenylpyruvate + NH3 + H2O2
Cofactors: FMN (FMN firmly bound to enzyme)
Metals and ions: Mn2+ (powerful activator); magnesium, iron and molybdene are no activators
Inhibitors (-): Cu2+ (in presence of the activator Mn2+)
KM: 1.6 mM for L-lysine; 2.2 mM for L-tyrosine; 2.2 mM for L-tryptophan; 2.9 mM for L-arginine; 3.5 mM for L-phenylalanine; 6.2 mM for L-ornithine; 6.2 mM for L-histidine; 10 mM for L-methionine
Localisation: mitochondrion
Source tissue: liver

Page, D.S.; Vanetten, R.L. L-Amino acid oxidase. II. Deuterium isotope effects and the action mechanism for the reduction of L-amino acid oxidase by L-leucine (1971), Biochim. Biophys. Acta, 227, 16-31.
Organisms: Crotalus adamanteus
Reaction and mechanism: an L-amino acid + H2O + O2 = a 2-oxo carboxylate + NH3 + H2O2 mechanism
Substrates and products: L-amino acid + H2O + O2 -> 2-oxo acid + NH3 + H2O2

Skarnes, R.C. L-Amino-acid oxidase, a bactericidal system (1970), Nature, 225, 1072-1073.
Organisms: Crotalus adamanteus
Natural substrates and products: L-amino acid + H2O + O2 -> 2-oxo acid + NH3 + H2O2 (bactericidal action of L-amino acid oxidase)
Substrates and products: L-amino acid + H2O + O2 -> 2-oxo acid + NH3 + H2O2; has bactericidal activity
Inhibitors (-): insensitive to KCN at 1 mM; substrate inhibition
pH optimum: 6.5-7
Thermal stability: labile to heating at 60°C